Kynurenine metabolic pathway showing the metabolites (in grey boxes) quantitated in CSF and plasma
Lack of Evidence for Kynurenine Pathway Dysfunction in Huntington’s Disease: CSF and Plasma Analyses from the HDClarity Study. Vinod Khetarpal, et al. J Huntingtons Dis. 2025 Feb;14(1). PMC7617368, F1
